EC 3.4.24.29: aureolysin (BRENDA)
Reaction: Cleavage of insulin B chain with specificity similar to that of thermolysin, preferring hydrophobic P1' residue. Activates the glutamyl endopeptidase (EC 3.4.21.19) of Staphylococcus aureus
Class: Hydrolases > Acting on peptide bonds (peptidases) > Metalloendopeptidases
Synonyms: Aur, C3 convertase, EC 3.4.24.4, EC 3.4.99.22, Proteinase, Staphylococcus aureus neutral, Staphylococcus aureus neutral protease, Staphylococcus aureus neutral proteinase

Protein:
- Staphylococcus aureus, Staphylococcus aureus V8, Staphylococcus aureus A152, Staphylococcus aureus V8-BC 10, Staphylococcus aureus RN4220, Staphylococcus aureus V8-BC10 [Arvidson 1973, Potempa 1989, Saheb 1978, Banbula 1998, Sieprawska-Lupa 2004, Nickerson 2007, Nickerson 2008, Schmidtchen 2009, Kwak 2010, Martiญ 2010, Kantyka 2013, Jusko 2014]
- a clinical isolate; Staphylococcus aureus, Staphylococcus aureus KV27 [Laarman 2011]
- analysis of polymorphisms in vancomycin-resistant strains, VRS1, HIP11714, strain VRS2, HIP11983 and strain VRS3, HIP13170 reveals a high degree of gene polymorphism. The aur gene is subject to stronger purifying selection than the multilocus sequence typing genes MLST. Proper enzymatic activity and specificity of aureolysin is very important in the processing of other staphylococcal proteins; Staphylococcus aureus [Sabat 2008]
- mutant of strain V8; Staphylococcus aureus [Drapeau 1978]
- strain 8325-4; Staphylococcus aureus, Staphylococcus aureus NCTC 8325 [Calander 2004]
- strains 8325-4 and RN4220, gene aur; Staphylococcus aureus [Oscarsson 2006]
- wild-type strain 8325-4, gene aur; Staphylococcus aureus [Calander 2008]
- wild-type strains 8325-4 and Newman, and clinical isolates; Staphylococcus aureus [Beaufort 2008]
- A0A0K2QQX9; Staphylococcus warneri, Staphylococcus warneri M [Yokoi 2016]
- aur (P81177); Staphylococcus aureus [Austin 2019, Lehman 2019]
- SAOUHSC_02971 (Q2FUX4) (strain 8325-4; gene aur); Staphylococcus aureus, Staphylococcus aureus NCTC 8325 [Zdzalik 2012]
- sspA (Q2FZL2); Staphylococcus aureus, Staphylococcus aureus NCTC 8325 [Elmwall 2017]

Natural substrates and products:
- Aureolysin collaborates with host factors to inactivate C3b; Staphylococcus aureus, Staphylococcus aureus KV27 [Laarman 2011]
- activates the precursor of another protease secreted by the same organism, staphylococcal protease; Staphylococcus aureus [Drapeau 1978]
- the aur null mutant strain causes the same immune reaction in mice as the wild-type strain, overview; Staphylococcus aureus [Calander 2008]
- Bap + H2O -> ? (a surface-anchored protein); Staphylococcus aureus [Martiญ 2010]
- cathelicidin LL-37 + H2O -> ? (human antimicrobial peptide. Enzyme production by Staphylococcus aureus contributes to its resistance to the innate immune system of humans mediated by LL-37); Staphylococcus aureus [Sieprawska-Lupa 2004]
- Collagen + H2O -> ? (the enzyme cleaves collagen into peptide fragments that can support Staphylococcus aureus growth under nutrient-limited conditions); Staphylococcus aureus [Lehman 2019]
- complement component C3 + H2O -> C3a+SN + C3b2SN (aureolysin cleaves purified C3 specifically in the alpha-chain, close to the C3 convertase cleavage site, yielding active C3a and C3b. In serum, the aureolysin-generated C3b is further degraded by host factors; product: both products are active); Staphylococcus aureus, Staphylococcus aureus KV27 [Laarman 2011]
- Galectin-3 + H2O -> ? (the enzyme has galectin-3-processing capacity. It cleaves human galectin-3 (a beta-galactoside-binding lectin involved in immune regulation and antimicrobial defense) into mostly higher-molecular-mass fragments, suggesting that it primarily digested the more distant parts of the N-terminal collagen-like domain); Staphylococcus aureus, Staphylococcus aureus NCTC 8325 [Elmwall 2017]
- SspA zymogen + H2O -> ? (aureolysin is essential for activation of SspA zymogen, but the first step in processing of the N-terminal propeptide requires autocatalytic intramolecular cleavage at glutamine, aureolysin then processes at Leu58 and then Val69 to produce the first active molecules of mature SspA, which then feed back to promote efficient autocatalytic intermolecular processing of remaining zSspA at Glu65, mechanism, overview); Staphylococcus aureus, Staphylococcus aureus RN4220 [Nickerson 2007]

Substrates and products:
- aureolysin does not hydrolyze GKHKNKGKKNGKHNGWK and HKHGHGHGKHKNKGKKN; Staphylococcus aureus [Schmidtchen 2009]
- protease II exhibits esterase activity, using N-benzoyl-L-Tyr ethyl ester as substrate, no activity of protease I; Staphylococcus aureus, Staphylococcus aureus V8 [Arvidson 1973]
- pulmonary surfactant protein-A from human host lung is no substrate for aureolysin from Staphylococcus aureus, but for staphylopain A, EC 3.4.22.48; Staphylococcus aureus [Kantyka 2013]
- specificity for peptide bonds on the N-terminal side of large hydrophobic residues; Staphylococcus aureus [Drapeau 1978]
- alpha-toxin + H2O -> ?; Staphylococcus aureus, Staphylococcus aureus Wood 46 [Kwak 2010]
- alpha2-macroglobulin + H2O -> ? (processing of the inhibitor, the initial N-terminal hydrolysis of alpha2-macroglobulin by aureolysin does not affect the serpin inhibitory activity, cleavage within its exposed reactive loop is associated with a decreased inhibitory activity, down to 23% of the control inhibitor); Staphylococcus aureus [Beaufort 2008]
- casein + H2O -> hydrolyzed casein; Staphylococcus aureus, Staphylococcus aureus V8, Staphylococcus aureus A152 [Arvidson 1973, Saheb 1978]
- cathelicidin LL-37 + H2O -> ? (human antimicrobial peptide, cleavage by enzyme at R19-I20, R23-I24, L31-V32); Staphylococcus aureus [Sieprawska-Lupa 2004]
- complement component C3 + H2O -> C3a+SN + C3b2SN (aureolysin cleaves purified C3 specifically in the alpha-chain, close to the C3 convertase cleavage site, yielding active C3a and C3b; product: both products are active); Staphylococcus aureus, Staphylococcus aureus KV27 [Laarman 2011]
- Gelatin + H2O -> ?; Staphylococcus aureus [Beaufort 2008]
- GWTLNSAGYLLGPHAIDNHRSFHDKYGLA-NH2 + H2O -> Gly-Trp-Thr + Leu-Asn-Ser + Ala-Gly + Tyr + Leu + LGPHAIDNHRS + FHDKYG + Leu-Ala-NH2 (i.e. galanin); Staphylococcus aureus [Sabat 2008]
- Hemoglobin + H2O -> Hydrolyzed hemoglobin; Staphylococcus aureus, Staphylococcus aureus V8 [Arvidson 1973]
- Nalpha-furylacryloyl-Gly-Ala-NH2 + H2O -> ? (very poor substrate); Staphylococcus aureus [Sabat 2008]
- Nalpha-Furylacryloyl-Gly-Leu amide + H2O -> ?; Staphylococcus aureus [Drapeau 1978]
- Nalpha-furylacryloyl-Gly-Leu-NH2 -> ? (Nalpha-furylacryloyl-Gly-Phe-NH2 is a better substrate than Fa-Gly-Leu-NH2); Staphylococcus aureus [Sabat 2008]
- Nalpha-furylacryloyl-Gly-Phe-NH2 -> ? (Nalpha-furylacryloyl-Gly-Phe-NH2 is a better substrate than Fa-Gly-Leu-NH2); Staphylococcus aureus [Sabat 2008]
- Nalpha-furylacryloyl-Gly-Val-NH2 + H2O -> ? (very poor substrate); Staphylococcus aureus [Sabat 2008]
- Oxidized insulin B-chain + H2O -> Hydrolyzed oxidized insulin (cleaves at His5-Leu6, His10-Leu11, Ala14-Leu15, Tyr16-Leu17, Gly23-Phe24, Phe25-Tyr26); Staphylococcus aureus [Drapeau 1978]
- Oxidized insulin B-chain + H2O -> Hydrolyzed oxidized insulin (hydrolysis of bonds in which the NH2-group of hydrophobic amino acids is involved, no hydrolysis of Phe24-Phe25); Staphylococcus aureus, Staphylococcus aureus A152 [Saheb 1978]
- plasminogen + H2O -> angiostatin + mini-plasminogen; Staphylococcus aureus [Beaufort 2008]
- plasminogen activator inhibitor-1 + H2O -> ? (processing of the inhibitor, the proteolytic degradation of PAI-1 by aureolysin is associated with a drastic decrease in its capacity to inhibit uPA, down to 7% of the inhibitory activity of the control PAI-1); Staphylococcus aureus [Beaufort 2008]
- pro-urokinase-type plasmin activator + H2O -> 2 chains of urokinase-type plasmin activator (human substrate, activation by cleavage into two enzyme chains, activity by wild-type strains 8325-4 and Newman, and clinical isolates, overview, no activity with N-terminal enzyme substrate mutants, overview); Staphylococcus aureus [Beaufort 2008]
- SspA zymogen + H2O -> ? (SspA is a serine protease secreted by Staphylococcus aureus as inactive zymogen, aureolysin is essential for activation of SspA zymogen, but the first step in processing of the N-terminal propeptide requires autocatalytic intramolecular cleavage at glutamine, aureolysin then processes at Leu58 and then Val69 to produce the first active molecules of mature SspA, which then feed back to promote efficient autocatalytic intermolecular processing of remaining zSspA at Glu65); Staphylococcus aureus, Staphylococcus aureus RN4220 [Nickerson 2007]

Metals and ions:
- Aur is a metalloprotease; Staphylococcus aureus [Oscarsson 2006]
- metalloprotease; Staphylococcus aureus [Laarman 2011, Martiญ 2010, Kantyka 2013]
- Ca2+; Staphylococcus aureus [Beaufort 2008]
- Ca2+ (binds one mol Zn2+ and three mol Ca2+); Staphylococcus aureus [Banbula 1998]
- Ca2+ (required, metalloproteinase); Staphylococcus aureus [Jusko 2014]
- Ca2+ (slight stimulation of protease I); Staphylococcus aureus [Arvidson 1973]
- Co2+ (reactivates 1,10-phenanthroline inactivated enzyme with 160% of the activity of the native enzyme); Staphylococcus aureus [Drapeau 1978]
- Co2+ (slight stimulation of protease I, protease II inactive in presence of); Staphylococcus aureus [Arvidson 1973]
- Mg2+ (slight stimulation of protease I); Staphylococcus aureus [Arvidson 1973]
- Pb2+ (slight stimulation of protease I); Staphylococcus aureus [Arvidson 1973]
- Zn2+ (binds one mol Zn2+ and three mol Ca2+); Staphylococcus aureus [Banbula 1998]
- Zn2+ (reactivates 1,10-phenanthroline inactivated enzyme); Staphylococcus aureus [Drapeau 1978]
- Zn2+ (zinc-metalloprotease); Staphylococcus aureus [Austin 2019]

Activators (+):
- Reducing agents (protease II active only in presence of reducing agents such as cysteine, 2-mercaptoethanol or sodium thioglycollate); Staphylococcus aureus [Arvidson 1973]

Inhibitors (-):
- no effect: reagents for serine enzymes; Staphylococcus aureus [Saheb 1978]
- protease I is not significantly affected by SH-reducing, SH-inactivating or metal-complexing agents; Staphylococcus aureus [Arvidson 1973]
- 1,10-phenanthroline; Staphylococcus aureus [Drapeau 1978]
- Ag2+ (protease II); Staphylococcus aureus [Arvidson 1973]
- alpha2-Macroglobulin (a regulatory serpin, the initial N-terminal hydrolysis of alpha2-macroglobulin by aureolysin does not affect the serpin inhibitory activity, cleavage within its exposed reactive loop is associated with a decreased inhibitory activity, down to 23% of the control inhibitor); Staphylococcus aureus [Beaufort 2008]
- Co2+ (protease II inactive in presence of, protease I slightly stimulated); Staphylococcus aureus [Arvidson 1973]
- Cu2+ (protease II); Staphylococcus aureus [Arvidson 1973]
- DFP (1.0 mM, 30 min, 20°C, activity of protease I is reduced by 10%, activity of protease II by 30%); Staphylococcus aureus [Arvidson 1973]
- EDTA; Staphylococcus aureus [Saheb 1978, Beaufort 2008]
- EGTA; Staphylococcus aureus [Saheb 1978]
- Hg2+ (protease II); Staphylococcus aureus [Arvidson 1973]
- Mn2+ (protease II); Staphylococcus aureus [Arvidson 1973]
- NaCl (50% reduction of activity at 0.3 M for protease I and 0.5 M for protease II); Staphylococcus aureus [Arvidson 1973]
- plasminogen activator inhibitor-1 (PAI-1, a regulatory serpin, interaction analysis with aureolysin, overview, the proteolytic degradation of PAI-1 by aureolysin is associated with a drastic decrease in its capacity to inhibit uPA, down to 7% of the inhibitory activity of the control PAI-1); Staphylococcus aureus [Beaufort 2008]
- Zn2+ (protease II); Staphylococcus aureus [Arvidson 1973]

KM:
- kinetics; Staphylococcus aureus [Beaufort 2008]

Function:
- malfunction (the sigB mutant strain overexpresses the surface-anchored protein Bap, that is essential for biofilm formation in the model strain. Staphylococcus aureus completely inhibits the biofilm formation of the mutant strain via Aur and SspA, two proteases that are overexpressed in the sigB mutant strain and are capable of degrading Bap); Staphylococcus aureus [Martiญ 2010]
- metabolism (four major extracellular proteases of Staphylococcus aureus are potent complement inhibitors: cysteine proteases staphopain A and staphopain B, the serine protease V8, and the metalloproteinase aureolysin cause a drastic decrease in the haemolytic activity of serum, whereas two serine-protease like enzymes, SplD and SplE, have no effect. The four enzymes inhibit all pathways of complement due to the efficient degradation of several crucial components); Staphylococcus aureus [Jusko 2014]
- physiological function (Staphylococcus aureus metalloprotease aureolysin cleaves complement C3 to mediate immune evasion and is a potent complement inhibitor dependent on its proteolytic activity. Aureolysin effectively inhibits phagocytosis and killing of bacteria by neutrophils in the human host, e.g. in U937 cells, aureolysin inhibits C3b deposition and C5a generation, overview. Aureolysin is essential and sufficient for C3 cleavage by bacterial supernatant, but acts in synergy with host regulators to inactivate C3 thereby effectively dampening the host immune response. Aureolysin acts as a C3 convertase); Staphylococcus aureus [Laarman 2011]
- physiological function (extracellular proteases Aur and SspA inhibit protein-dependent biofilm formation by Staphylococcus aureus, detailed overview); Staphylococcus aureus [Martiญ 2010]
- physiological function (the enzyme acts as host complement inhibitor); Staphylococcus aureus [Jusko 2014]
- physiological function (the enzyme cleaves collagen into peptide fragments that can support Staphylococcus aureus growth under nutrient-limited conditions); Staphylococcus aureus [Lehman 2019]
- physiological function (the enzyme interacts with the host tissue components in vitro to modulate host defense mechanisms and likely increase bacterial survival, but is not involved in the breakdown of first line of innate immune defense agent, pulmonary surfactant protein-A, of human host lung cells); Staphylococcus aureus [Kantyka 2013]
- physiological function (the enzyme is probably associated with efficient processing of the PROM protease (homolog of V8/SspA serine protease). Additionally, AurWM appeares to affect biofilm formation in an uncertain suppressive way); Staphylococcus warneri [Yokoi 2016]

Expression:
- down-regulated (disruption of a two-gene operon, yjbIH, results in decreased levels of pigmentation and aureolysin activity relative to the wild-type strain. Decreased levels of pigmentation and aureolysin activity in the yjbH mutant are dependent on the transcriptional regulator Spx); Staphylococcus aureus [Austin 2019]

Localisation:
- extracellular; Staphylococcus aureus [Arvidson 1973, Zdzalik 2012, Kantyka 2013, Jusko 2014]
- extracellular (aureolysin is secreted); Staphylococcus aureus [Beaufort 2008]
- extracellular (the enzyme is secreted); Staphylococcus aureus [Laarman 2011, Martiญ 2010]

Source tissue:
- the enzyme is expressed and secreted in the course of human and mouse infection, overview; Staphylococcus aureus [Zdzalik 2012]

Post-translational modification:
- proteolytic modification (mutation T85R/L86Y at the site of autocatalytic activation in the propeptide results in secretion of an intact N-terminal propeptide with degradation of the M4 metalloprotease domain. The fungalysin-thermolysin-propeptide domain promotes intracellular processing of proaureolysin while bestowing a chaperone function); Staphylococcus aureus [Nickerson 2008]
- proteolytic modification (required for enzyme activation); Staphylococcus aureus [Kantyka 2013]

Variants:
- construction of aur- mutants lacking aureolysin activity; Staphylococcus aureus [Calander 2008]
- construction of diverse mutant strains using wild-type strain 8325-4, overview; Staphylococcus aureus [Oscarsson 2006]
- T85R/L86Y (mutation at the site of autocatalytic activation in the propeptide. Mutation results in secretion of an intact N-terminal propeptide with degradation of the M4 metalloprotease domain. The segment of the fungalysin-thermolysin-propeptide domain promotes intracellular processing of proaureolysin while bestowing a chaperone function); Staphylococcus aureus [Nickerson 2008]

Subunits:
- x * 38000, Staphylococcus aureus, SDS-PAGE; Staphylococcus aureus [Drapeau 1978]
- x * 57600, calculated from sequence; Staphylococcus warneri [Yokoi 2016]

Molecular weight:
- 12500 Da (Staphylococcus aureus, protease II, gel filtration); Staphylococcus aureus [Arvidson 1973]
- 21000 Da (Staphylococcus aureus, protease I, gel filtration); Staphylococcus aureus [Arvidson 1973]
- 26800 Da (Staphylococcus aureus, gel filtration); Staphylococcus aureus [Saheb 1978]
- 38000 Da (x * 38000, Staphylococcus aureus, SDS-PAGE); Staphylococcus aureus [Drapeau 1978]
- 57600 Da (calculated from sequence); Staphylococcus warneri [Yokoi 2016]

pH optimum:
- 5 (and 7.0-9.0, hemoglobin, protease I); Staphylococcus aureus [Arvidson 1973]
- 7 (N-alpha-furylacryloyl-Gly-Leu amide); Staphylococcus aureus [Drapeau 1978]
- 7 (casein); Staphylococcus aureus [Saheb 1978]
- 7-9 (and 5.0, hemoglobin, protease I); Staphylococcus aureus [Arvidson 1973]
- 7.4 (assay at); Staphylococcus aureus [Laarman 2011, Jusko 2014]
- 7.4-7.8 (assay at); Staphylococcus aureus [Beaufort 2008]
- 7.8 (casein, protease I); Staphylococcus aureus [Arvidson 1973]
- 8.8 (casein, protease II); Staphylococcus aureus [Arvidson 1973]

Temperature optimum:
- 37 °C (assay at); Staphylococcus aureus [Beaufort 2008, Laarman 2011, Jusko 2014]

pI:
- 6.11 (calculated from sequence); Staphylococcus warneri [Yokoi 2016]

pH stability:
- 4-11 (37°C, 3 h, protease I stable); Staphylococcus aureus [Arvidson 1973]
- 7 (37°C, 3 h, 47% loss of activity, protease II); Staphylococcus aureus [Arvidson 1973]
- 8 (37°C, 3 h, 74% loss of activity, protease II); Staphylococcus aureus [Arvidson 1973]

Thermal stability:
- 37 °C (pH 4.0-11.0, 3 h, protease I stable); Staphylococcus aureus [Arvidson 1973]
- 45 °C (pH 7.0, 30 min, stable up to, protease I); Staphylococcus aureus [Arvidson 1973]
- 50 °C (pH 7.0, 30 min, 90% loss of activity, protease II); Staphylococcus aureus [Arvidson 1973]
- 65 °C (20 min, purified enzyme, inactivation); Staphylococcus aureus [Laarman 2011]
- 90 °C (pH 7.0, 30 min, complete inactivation, protease I); Staphylococcus aureus [Arvidson 1973]

Stability:
- Purified enzyme contains trace amounts of a serine proteinase which rapidly degrades the Staphylococcus aureus metalloproteinase when EDTA is present, no degradation occurs when Ca2+ is added; Staphylococcus aureus [Potempa 1989]

Crystal structure:
- inhibitor-free form, cristall from sitting-drop vapour-diffusion method, refinement by molecular replacement; Staphylococcus aureus [Banbula 1998]

Cloning:
- expression in Escherichia coli BL21DE3; Staphylococcus warneri [Yokoi 2016]
- gene aur, DNA and amino acid sequence determination and analysis, expression analysis and genetic survey of the prevalence of extracellular protease-encoding genes in genomes of 167 commensal and pathogenic strains of Staphylococcus aureus, overview. Gene expression and secretion of the enzyme in the course of human and mouse infection, PDR-based expression analysis; Staphylococcus aureus [Zdzalik 2012]
- gene aur, encoding the enzyme, is regulated by the genes sarA, rot, and agr, the latter encoding RNAIII, agr and mgr A stimulate enzyme expression, while rot and sar A suppress it, mutational analysis and expression analysis, overview; Staphylococcus aureus [Oscarsson 2006]

Purification:
- native enzyme by anion exchange chromatography; Staphylococcus aureus [Kantyka 2013]
- native enzyme by hydrophobic interaction and ion exchange chromatography; Staphylococcus aureus [Calander 2008]
- protease I (pI: 4.0) and protease II (pI: 9.4); Staphylococcus aureus [Arvidson 1973]
- strain A152; Staphylococcus aureus [Saheb 1978]

Application:
- medicine (enzyme does not act as a virulence factor. Staphylococcus aureus strains lacking enzyme, or serine protease, or cysteine protease, show similar frequency or severity of joint disease as wild-type in a mouse model); Staphylococcus aureus [Calander 2004]

Names used:
- Aur; Staphylococcus aureus [Beaufort 2008, Calander 2008, Oscarsson 2006, Nickerson 2007, Schmidtchen 2009, Jusko 2014]
- aurWM; Staphylococcus warneri [Yokoi 2016]
- C3 convertase; Staphylococcus aureus [Laarman 2011]

References:
[Arvidson 1973] Arvidson, S.; Holme, T.; Lindholm, B. Studies on extracellular proteolytic enzymes from Staphylococcus aureus. I. Purification and characterization of one neutral and one alkaline protease (1973), Biochim. Biophys. Acta, 302, 135-148.
[Drapeau 1978] Drapeau, G.R. Role of metalloprotease in activation of the precursor of staphylococcal protease (1978), J. Bacteriol., 136, 607-613.
[Potempa 1989] Potempa, J.; Porwit-Bobr, Z.; Travis, J. Stabilization vs. degradation of Staphylococcus aureus metalloproteinase (1989), Biochim. Biophys. Acta, 993, 301-304.
[Saheb 1978] Saheb, S.A. Purification and properties of a metalloprotease from Staphylococcus aureus (1978), Biochimie, 60, 429-435.
[Banbula 1998] Banbula, A.; Potempa, J.; Travis, J.; Fernandez-Catalan, C.; Mann, K.; Huber, R.; Bode, W.; Medrano, F. Amino-acid sequence and three-dimensional structure of the Staphylococcus aureus metalloproteinase at 1.72 A resolution (1998), Structure, 6, 1185-1193.
[Sieprawska-Lupa 2004] Sieprawska-Lupa, M.; Mydel, P.; Krawczyk, K.; Wojcik, K.; Puklo, M.; Lupa, B.; Suder, P.; Silberring, J.; Reed, M.; Pohl, J.; Shafer, W.; McAleese, F.; Foster, T.; Travis, J.; Potempa, J. Degradation of human antimicrobial peptide LL-37 by Staphylococcus aureus-derived proteinases (2004), Antimicrob. Agents Chemother., 48, 4673-4679.
[Calander 2004] Calander, A.M.; Jonsson, I.M.; Kanth, A.; Arvidsson, S.; Shaw, L.; Foster, S.J.; Tarkowski, A. Impact of staphylococcal protease expression on the outcome of infectious arthritis (2004), Microbes Infect., 6, 202-206.
[Beaufort 2008] Beaufort, N.; Wojciechowski, P.; Sommerhoff, C.P.; Szmyd, G.; Dubin, G.; Eick, S.; Kellermann, J.; Schmitt, M.; Potempa, J.; Magdolen, V. The human fibrinolytic system is a target for the staphylococcal metalloprotease aureolysin (2008), Biochem. J., 410, 157-165.
[Calander 2008] Calander, A.M.; Dubin, G.; Potempa, J.; Tarkowski, A. Staphylococcus aureus infection triggers production of neutralizing, V8 protease-specific antibodies (2008), FEMS Immunol. Med. Microbiol., 52, 267-272.
[Oscarsson 2006] Oscarsson, J.; Tegmark-Wisell, K.; Arvidson, S. Coordinated and differential control of aureolysin (aur) and serine protease (sspA) transcription in Staphylococcus aureus by sarA, rot and agr (RNAIII) (2006), Int. J. Med. Microbiol., 296, 365-380.
[Nickerson 2007] Nickerson, N.N.; Prasad, L.; Jacob, L.; Delbaere, L.T.; McGavin, M.J. Activation of the SspA serine protease zymogen of Staphylococcus aureus proceeds through unique variations of a trypsinogen-like mechanism and is dependent on both autocatalytic and metalloprotease-specific processing (2007), J. Biol. Chem., 282, 34129-34138.
[Sabat 2008] Sabat, A.J.; Wladyka, B.; Kosowska-Shick, K.; Grundmann, H.; van Dijl, J.M.; Kowal, J.; Appelbaum, P.C.; Dubin, A.; Hryniewicz, W. Polymorphism, genetic exchange and intragenic recombination of the aureolysin gene among Staphylococcus aureus strains (2008), BMC Microbiol., 8, 129.
[Nickerson 2008] Nickerson, N.N.; Joag, V.; McGavin, M.J. Rapid autocatalytic activation of the M4 metalloprotease aureolysin is controlled by a conserved N-terminal fungalysin-thermolysin-propeptide domain (2008), Mol. Microbiol., 69, 1530-1543.
[Schmidtchen 2009] Schmidtchen, A.; Pasupuleti, M.; Moergelin, M.; Davoudi, M.; Alenfall, J.; Chalupka, A.; Malmsten, M. Boosting antimicrobial peptides by hydrophobic oligopeptide end tags (2009), J. Biol. Chem., 284, 17584-17594.
[Kwak 2010] Kwak, Y.K.; Hoegbom, M.; Colque-Navarro, P.; Moellby, R.; Vecsey-Semjen, B. Biological relevance of natural alpha-toxin fragments from Staphylococcus aureus (2010), J. Membr. Biol., 233, 93-103.
[Laarman 2011] Laarman, A.J.; Ruyken, M.; Malone, C.L.; van Strijp, J.A.; Horswill, A.R.; Rooijakkers, S.H. Staphylococcus aureus metalloprotease aureolysin cleaves complement C3 to mediate immune evasion (2011), J. Immunol., 186, 6445-6453.
[Martiญ 2010] Martiญ, M.; Trotonda, M.; Tormo-Mas, M.; Vergara-Irigaray, M.; Cheung, A.; Lasa, I.; Penades, J. Extracellular proteases inhibit protein-dependent biofilm formation in Staphylococcus aureus (2010), Microbes Infect., 12, 55-64.
[Zdzalik 2012] Zdzalik, M.; Karim, A.; Wolski, K.; Buda, P.; Wojcik, K.; Brueggemann, S.; Wojciechowski, P.; Eick, S.; Calander, A.; Jonsson, I.; Kubica, M.; Polakowska, K.; Miedzobrodzki, J.; Wladyka, B.; Potempa, J.; Dubin, G. Prevalence of genes encoding extracellular proteases in Staphylococcus aureus - important targets triggering immune response in vivo (2012), FEMS Immunol. Med. Microbiol., 66, 220-229.
[Kantyka 2013] Kantyka, T.; Pyrc, K.; Gruca, M.; Smagur, J.; Plaza, K.; Guzik, K.; Zeglen, S.; Ochman, M.; Potempa, J. Staphylococcus aureus proteases degrade lung surfactant protein a potentially impairing innate immunity of the lung (2013), J. Innate Immun., 5, 251-260.
[Jusko 2014] Jusko, M.; Potempa, J.; Kantyka, T.; Bielecka, E.; Miller, H.; Kalinska, M.; Dubin, G.; Garred, P.; Shaw, L.; Blom, A. Staphylococcal proteases aid in evasion of the human complement system (2014), J. Innate Immun., 6, 31-46.
[Yokoi 2016] Yokoi, K.J.; Kuzuwa, S.; Iwasaki, S.; Yamakawa, A.; Taketo, A.; Kodaira, K. Aureolysin of Staphylococcus warneri M accelerates its proteolytic cascade, and participates in biofilm formation (2016), Biosci. Biotechnol. Biochem., 80, 1238-1242 .
[Elmwall 2017] Elmwall, J.; Kwiecinski, J.; Na, M.; Ali, A.A.; Osla, V.; Shaw, L.N.; Wang, W.; Saevman, K.; Josefsson, E.; Bylund, J.; Jin, T.; Welin, A.; Karlsson, A. Galectin-3 is a target for proteases involved in the virulence of Staphylococcus aureus (2017), Infect. Immun., 85, e00177-17 .
[Austin 2019] Austin, C.M.; Garabaglu, S.; Krute, C.N.; Ridder, M.J.; Seawell, N.A.; Markiewicz, M.A.; Boyd, J.M.; Bose, J.L. Contribution of YjbIH to virulence factor expression and host colonization in Staphylococcus aureus (2019), Infect. Immun., 87, e00155-19 .
[Lehman 2019] Lehman, M.K.; Nuxoll, A.S.; Yamada, K.J.; Kielian, T.; Carson, S.D.; Fey, P.D. Protease-mediated growth of Staphylococcus aureus on host proteins is opp3 dependent (2019), mBio, 10, e02553-18 .